Reaction: PMF [side 1] + L-rhamnitol [side 1] = PMF [side 2] + L-rhamnitol [side 2]
Mass and charge balanced. Transport between compartments.
Compounds:
- PMF (MNXM01; mnx:PMF), H, charge 1, SMILES [H+]
- L-rhamnitol (MNXM59523; chebi:45530), C6H14O5, charge 0, SMILES C[C@H](O)[C@H](O)[C@@H](O)[C@@H](O)CO

The same reaction in each source database:
- ModelSEED: H+ [outside] + L-rhamnitol [outside] = H+ [inside] + L-rhamnitol [inside]

Names: TRANS-RXNAVI-26524.ce.brachyexp.CPD0-1114_CPD0-1114

Source identifiers: ModelSEED rxn29627
MetaNetX MNXR178913
